Complex: SNARE complex (Vamp2, Snap25, Stx1a, Cplx1)
Species: Rattus norvegicus
Database: CORUM
Description: SNARE (N-ethylmaleimide-sensitive factor attachment protein receptor) complexes are responsible for membrane fusion in the secretory pathway.
Synonyms: Complexin I complex
Functions: receptor regulator activity; vesicle fusion; synaptic vesicle transport; synaptic vesicle exocytosis; receptor binding
Cell line: brain
Purification: coimmunoprecipitation
Reference: PMID 7553862

Subunits (4):
- Snap25 (synaptosome associated protein 25): Synaptosomal-associated protein 25
- Vamp2 (vesicle-associated membrane protein 2): Vesicle-associated membrane protein 2
- Cplx1 (complexin 1): Complexin-1
- Stx1a (syntaxin 1A): Syntaxin-1A
